Organism: Homo sapiens

Complexes listed under this subunit:
1. SPAG9 x2, [this subunit] x3 [PDB; PDB:2w83]
2. [this subunit] x2 [PDB; PDB:7xrd, PDB:3n5c, PDB:2j5x]

Subunit: ARF6